Equation: senecionine + NADPH + O2 = senecionine N-oxide + NADP(+) + H2O
Left side:
- senecionine [senecionine(1+)]: CHEBI:77617; formula C18H26NO5, charge 1; SMILES C/C=C1/C[C@@H](C)[C@@](C)(O)C(=O)OCC2=CC[NH+]3CC[C@@H](OC1=O)[C@@H]23
- NADPH [NADPH(4−)]: CHEBI:57783; formula C21H26N7O17P3, charge -4; SMILES NC(=O)C1=CN([C@@H]2O[C@H](COP(=O)([O-])OP(=O)([O-])OC[C@H]3O[C@@H](n4cnc5c(N)ncnc54)[C@H](OP(=O)([O-])[O-])[C@@H]3O)[C@@H](O)[C@H]2O)C=CC1
- O2 [dioxygen]: CHEBI:15379; formula O2, charge 0; SMILES O=O
Right side:
- senecionine N-oxide: CHEBI:52070; formula C18H25NO6, charge 0; SMILES C/C=C1/C[C@@H](C)[C@@](C)(O)C(=O)OCC2=CC[N+]3([O-])CC[C@@H](OC1=O)[C@@H]23
- NADP(+) [NADP(3−)]: CHEBI:58349; formula C21H25N7O17P3, charge -3; SMILES NC(=O)c1ccc[n+]([C@@H]2O[C@H](COP(=O)([O-])OP(=O)([O-])OC[C@H]3O[C@@H](n4cnc5c(N)ncnc54)[C@H](OP(=O)([O-])[O-])[C@@H]3O)[C@@H](O)[C@H]2O)c1
- H2O [water]: CHEBI:15377; formula H2O, charge 0; SMILES O
Reaction SMILES (left to right): [H]/C(C)=C1\C[C@@H](C)[C@@](C)(O)C(=O)OCC2=CC[NH+]3CC[C@@]([H])(OC1=O)[C@@]23[H].NC(=O)C1=CN([C@@H]2O[C@H](COP(=O)([O-])OP(=O)([O-])OC[C@H]3O[C@@H](N4C=NC5=C4N=CN=C5N)[C@H](OP(=O)([O-])[O-])[C@@H]3O)[C@@H](O)[C@H]2O)C=CC1.O=O>>[H]/C(C)=C1\C[C@@H](C)[C@@](C)(O)C(=O)OCC2=CC[N+]3([O-])CC[C@@]([H])(OC1=O)[C@@]23[H].NC(=O)C1=CC=C[N+]([C@@H]2O[C@H](COP(=O)([O-])OP(=O)([O-])OC[C@H]3O[C@@H](N4C=NC5=C4N=CN=C5N)[C@H](OP(=O)([O-])[O-])[C@@H]3O)[C@@H](O)[C@H]2O)=C1.[H]O[H]
Status: approved, chemically balanced.

Enzymes curated in Swiss-Prot (1 proteins, 1 organisms):
- Tyria jacobaeae (Cinnabar moth): sno1 (Q8MP06; experimental; PMID:11972041, PMID:9182998)

Literature: PMID:11972041, PMID:9182998

Enzyme classification: EC 1.14.13.101, senecionine N-oxygenase
Gene Ontology function: GO:0033784 senecionine N-oxygenase activity
Cross-references: MetaCyc 1.14.13.101-RXN; KEGG R07373
Rhea entry RHEA:11420.
